Candidate Homo sapiens genes, from OCR of the figure and alias matching: ROR2, DAAM1, RHO
Candidate Mus musculus genes, from OCR of the figure and alias matching: Ror2, Daam1, Rho

Caption: The Wnt non-canonical signalling pathways. (a) Wnt/planar cell polarity (PCP) pathway. Wnt ligands bind to FZD receptors and co-receptor RAR-related orphan receptor (ROR) and convey the signal to DVL. DVL forms the Disheveled associated activator of morphogenesis 1 (DVL-Daam-1) complex, which triggers RhoA, RHO and ROCK to control cytoskeletal rearrangement. On the other hand, DVL triggers RAC, JNK and AP-1 involved in cell motility and polarity. (b) Wnt/Calcium pathway. Wnt ligands bind to FZD and activate the phospholipase C (PLC), which hydrolyses the phosphatidylinositol (4,5)-biphosphates (PIP2) to inositol (1,4,5)-triphosphates (IP3) and diacylglycerol (DAG). This translates into intracellular calcium release and the activation of CaN and CamKII. The calmodulin activation stimulates TAK-1 and NLK activity. CaN activates the NFAT, which moves to the nucleus and modulates the expression of genes involved in the control of gastrulation, ventral cell fate and tissue homeostasis.
Paper: The Wnt Signalling Pathway: A Tailored Target in Cancer. Malvina Koni, et al. Int J Mol Sci. 2020 Oct;21(20):7697. PMC7589708, F2
Pathway figure: Wnt non-canonical signalling pathways
